Curated chemical-gene interactions, Comparative Toxicogenomics Database (part 18 of 72)
Organism: Homo sapiens

- [Air Pollutants results in increased abundance of the compound analog] which results in decreased expression of DNM3 mRNA (PMID 38156290)
- Acetylcysteine inhibits the reaction [[Vehicle Emissions results in increased abundance of the compound] which results in decreased expression of DNMT1 protein] (PMID 31551408)
- [Air Pollutants results in increased abundance of the compound] which results in decreased expression of DNMT1 mRNA (PMID 37586242)
- [Vehicle Emissions results in increased abundance of the compound] which results in decreased expression of DNMT1 protein (PMID 31551408)
- 2-(4-morpholinyl)-8-phenyl-4H-1-benzopyran-4-one inhibits the reaction [the compound results in increased expression of DNMT3B protein] (PMID 26942697)
- Acetylcysteine inhibits the reaction [the compound results in increased expression of DNMT3B protein] (PMID 26942697)
- Acetylcysteine inhibits the reaction [[Vehicle Emissions results in increased abundance of the compound] which results in decreased expression of DNMT3B protein] (PMID 31551408)
- DNMT3B protein affects the reaction [the compound results in decreased expression of TP53 protein] (PMID 26942697)
- DNMT3B protein affects the reaction [the compound results in increased methylation of TP53 promoter] (PMID 26942697)
- [Vehicle Emissions results in increased abundance of the compound] which results in decreased expression of DNMT3B protein (PMID 31551408)
- [Vehicle Emissions results in increased abundance of the compound] which results in increased expression of DNPEP mRNA (PMID 36877189)
- [Gasoline results in increased abundance of [the compound co-treated with Polycyclic Aromatic Hydrocarbons]] which results in increased expression of DNPH1 mRNA (PMID 29432896)
- [Air Pollutants results in increased abundance of the compound] which results in decreased expression of DNTTIP2 mRNA (PMID 37586242)
- [Vehicle Emissions results in increased abundance of the compound] which results in increased expression of DOCK4 mRNA (PMID 36877189)
- [Air Pollutants results in increased abundance of the compound] which results in increased expression of DOCK6 mRNA (PMID 38156290)
- [Air Pollutants results in increased abundance of the compound] which results in decreased expression of DOCK7 mRNA (PMID 37586242)
- [Vehicle Emissions results in increased abundance of the compound] which affects the expression of DOCK7 mRNA (PMID 36877189)
- [Air Pollutants results in increased abundance of the compound] which results in increased expression of DOHH mRNA (PMID 37586242)
- [Air Pollutants results in increased abundance of the compound] which results in decreased expression of DOK5 mRNA (PMID 37586242)
- [Air Pollutants results in increased abundance of the compound] which results in decreased expression of DORIP1 mRNA (PMID 37586242)
- [Air Pollutants results in increased abundance of the compound] which results in increased expression of DOT1L mRNA (PMID 37586242)
- [[Gasoline co-treated with Ethanol] results in increased abundance of [the compound co-treated with Polycyclic Aromatic Hydrocarbons]] which results in decreased expression of DPAGT1 mRNA (PMID 29432896)
- [Air Pollutants results in increased abundance of the compound] which results in increased expression of DPEP3 mRNA (PMID 37586242)
- [Air Pollutants results in increased abundance of the compound] which results in decreased expression of DPF2 mRNA (PMID 37586242)
- [Air Pollutants results in increased abundance of the compound] which results in decreased expression of DPH3 mRNA (PMID 37586242)
- [Air Pollutants results in increased abundance of the compound] which results in increased expression of DPH5-DT mRNA (PMID 38156290)
- [Air Pollutants results in increased abundance of the compound] which results in decreased expression of DPM1 mRNA (PMID 37586242)
- [Air Pollutants results in increased abundance of the compound analog] which results in decreased expression of DPM3 mRNA (PMID 38156290)
- [Air Pollutants results in increased abundance of the compound] which results in decreased expression of DPM3 mRNA (PMID 38156290)
- 2-methyl-2H-pyrazole-3-carboxylic acid (2-methyl-4-o-tolylazophenyl)amide inhibits the reaction [the compound results in increased expression of DPP10 mRNA] (PMID 29753051)
- [Air Pollutants results in increased abundance of the compound] which affects the methylation of DPP10 gene (PMID 38723642)
- 2-methyl-2H-pyrazole-3-carboxylic acid (2-methyl-4-o-tolylazophenyl)amide inhibits the reaction [the compound results in decreased expression of DPP3 mRNA] (PMID 28655636)
- [[Vehicle Emissions results in decreased abundance of the compound] which co-treated with Allergens] results in increased expression of DPP4 mRNA (PMID 38851342)
- [Air Pollutants results in increased abundance of the compound] which results in decreased expression of DPY19L3 mRNA (PMID 37586242)
- [Vehicle Emissions results in increased abundance of the compound] which results in decreased expression of DPY19L3 mRNA (PMID 36877189)
- [Air Pollutants results in increased abundance of the compound] which results in increased expression of DPY19L3-DT mRNA (PMID 38156290)
- [Air Pollutants results in increased abundance of the compound] which results in decreased expression of DPY19L4 mRNA (PMID 37586242)
- [Air Pollutants results in increased abundance of the compound] which results in decreased expression of DPY30 mRNA (PMID 37586242)
- [Air Pollutants results in increased abundance of the compound] which results in decreased expression of DPYD mRNA (PMID 37586242)
- 2-methyl-2H-pyrazole-3-carboxylic acid (2-methyl-4-o-tolylazophenyl)amide inhibits the reaction [the compound results in decreased expression of DPYSL2 mRNA] (PMID 28655636)
- [Air Pollutants results in increased abundance of the compound] which results in decreased expression of DPYSL2 mRNA (PMID 37586242, 38156290)
- [[Gasoline co-treated with Ethanol] results in increased abundance of [the compound co-treated with Polycyclic Aromatic Hydrocarbons]] which results in decreased expression of DPYSL2 mRNA (PMID 29432896)
- [Gasoline results in increased abundance of [the compound co-treated with Polycyclic Aromatic Hydrocarbons]] which results in decreased expression of DPYSL2 mRNA (PMID 29432896)
- [Air Pollutants results in increased abundance of the compound] which results in decreased expression of DRAM1 mRNA (PMID 37586242)
- [Air Pollutants results in increased abundance of the compound] which results in increased expression of DRAP1 mRNA (PMID 37586242)
- [[Gasoline co-treated with 1-Butanol] results in increased abundance of [the compound co-treated with Polycyclic Aromatic Hydrocarbons]] which results in increased expression of DRAP1 mRNA (PMID 29432896)
- [Air Pollutants results in increased abundance of the compound] which results in decreased expression of DRC12 mRNA (PMID 38156290)
- [Air Pollutants results in increased abundance of the compound] which results in decreased expression of DRG1 mRNA (PMID 37586242)
- [[Gasoline co-treated with 1-Butanol] results in increased abundance of [the compound co-treated with Polycyclic Aromatic Hydrocarbons]] which results in increased expression of DSC3 mRNA (PMID 29432896)
- [Gasoline results in increased abundance of [the compound co-treated with Polycyclic Aromatic Hydrocarbons]] which results in increased expression of DSC3 mRNA (PMID 29432896)
- [Air Pollutants results in increased abundance of the compound] which results in increased expression of DSCR8 mRNA (PMID 37586242)
- [Air Pollutants results in increased abundance of the compound analog] which results in decreased expression of DSEL mRNA (PMID 38156290)
- [Air Pollutants results in increased abundance of the compound] which results in decreased expression of DSEL mRNA (PMID 38156290)
- [[Gasoline co-treated with 1-Butanol] results in increased abundance of [the compound co-treated with Polycyclic Aromatic Hydrocarbons]] which results in increased expression of DSG2 mRNA (PMID 29432896)
- [Air Pollutants results in increased abundance of the compound analog] which results in decreased expression of DSG3 mRNA (PMID 38156290)
- [[Gasoline co-treated with 1-Butanol] results in increased abundance of [the compound co-treated with Polycyclic Aromatic Hydrocarbons]] which results in increased expression of DSG3 mRNA (PMID 29432896)
- [Gasoline results in increased abundance of [the compound co-treated with Polycyclic Aromatic Hydrocarbons]] which results in increased expression of DSG3 mRNA (PMID 29432896)
- [Air Pollutants results in increased abundance of the compound] which results in decreased expression of DSN1 mRNA (PMID 37586242)
- [Air Pollutants results in increased abundance of the compound analog] which results in decreased expression of DSP mRNA (PMID 38156290)
- [Air Pollutants results in increased abundance of the compound] which results in decreased expression of DSP mRNA (PMID 38156290)
- [[Gasoline co-treated with Ethanol] results in increased abundance of [the compound co-treated with Polycyclic Aromatic Hydrocarbons]] which results in increased expression of DSP mRNA (PMID 29432896)
- [Gasoline results in increased abundance of [the compound co-treated with Polycyclic Aromatic Hydrocarbons]] which results in increased expression of DSP mRNA (PMID 29432896)
- [Air Pollutants results in increased abundance of the compound] which results in increased expression of DSPP mRNA (PMID 37586242)
- [Vehicle Emissions results in increased abundance of the compound] which results in increased expression of DST mRNA (PMID 36877189)
- [Air Pollutants results in increased abundance of the compound] which results in decreased expression of DSTN mRNA (PMID 37586242)
- [Air Pollutants results in increased abundance of the compound] which results in decreased expression of DTD2 mRNA (PMID 37586242)
- [Air Pollutants results in increased abundance of the compound] which results in decreased expression of DTL mRNA (PMID 37586242)
- [Air Pollutants results in increased abundance of the compound] which results in increased expression of DTNB mRNA (PMID 37586242)
- [Vehicle Emissions results in increased abundance of the compound] which results in increased expression of DTNBP1 mRNA (PMID 36877189)
- [Vehicle Emissions results in increased abundance of the compound] which results in increased expression of DTWD1 mRNA (PMID 36877189)
- [Air Pollutants results in increased abundance of the compound analog] which results in increased expression of DTWD2 mRNA (PMID 38156290)
- [[Gasoline co-treated with 1-Butanol] results in increased abundance of [the compound co-treated with Polycyclic Aromatic Hydrocarbons]] which results in decreased expression of DTWD2 mRNA (PMID 29432896)
- [Air Pollutants results in increased abundance of the compound] which results in increased expression of DTX2 mRNA (PMID 37586242)
- [Air Pollutants results in increased abundance of the compound analog] which results in decreased expression of DTX4 mRNA (PMID 38156290)
- [Air Pollutants results in increased abundance of the compound] which results in decreased expression of DTX4 mRNA (PMID 38156290)
- 2-methyl-2H-pyrazole-3-carboxylic acid (2-methyl-4-o-tolylazophenyl)amide inhibits the reaction [the compound results in decreased expression of DTYMK mRNA] (PMID 28655636)
- [Air Pollutants results in increased abundance of the compound analog] which results in decreased expression of DUBR mRNA (PMID 38156290)
- [Air Pollutants results in increased abundance of the compound] which results in decreased expression of DUBR mRNA (PMID 38156290)
- [Air Pollutants results in increased abundance of the compound analog] which results in decreased expression of DUOX1 mRNA (PMID 38156290)
- [Air Pollutants results in increased abundance of the compound] which results in increased expression of DUOX1 mRNA (PMID 37586242)
- Deferoxamine inhibits the reaction [the compound results in increased expression of DUOX1 mRNA] (PMID 21703343)
- Deferoxamine inhibits the reaction [the compound results in increased expression of DUOX2 mRNA] (PMID 21703343)
- [Air Pollutants results in increased abundance of the compound] which results in increased expression of DUOXA2 mRNA (PMID 37586242)
- [[Gasoline co-treated with 1-Butanol] results in increased abundance of [the compound co-treated with Polycyclic Aromatic Hydrocarbons]] which results in increased expression of DUS1L mRNA (PMID 29432896)
- [Air Pollutants results in increased abundance of the compound] which results in increased expression of DUS4L mRNA (PMID 38156290)
- [Air Pollutants results in increased abundance of the compound analog] which results in decreased expression of DUSP1 mRNA (PMID 38156290)
- [Air Pollutants results in increased abundance of the compound] which results in decreased expression of DUSP1 mRNA (PMID 38156290, 38200189)
- oxidized-L-alpha-1-palmitoyl-2-arachidonoyl-sn-glycero-3-phosphorylcholine promotes the reaction [the compound affects the expression of DUSP1 mRNA] (PMID 17655762)
- the compound promotes the reaction [oxidized-L-alpha-1-palmitoyl-2-arachidonoyl-sn-glycero-3-phosphorylcholine affects the expression of DUSP1 mRNA] (PMID 17655762)
- [Air Pollutants results in increased abundance of the compound analog] which results in decreased expression of DUSP10 mRNA (PMID 38156290)
- [Air Pollutants results in increased abundance of the compound] which results in decreased expression of DUSP10 mRNA (PMID 38156290)
- [Air Pollutants results in increased abundance of the compound] which results in decreased expression of DUSP11 mRNA (PMID 37586242)
- [Air Pollutants results in increased abundance of the compound analog] which results in increased expression of DUSP12 mRNA (PMID 38156290)
- [Air Pollutants results in increased abundance of the compound] which results in decreased expression of DUSP12 mRNA (PMID 37586242)
- [Air Pollutants results in increased abundance of the compound] which results in increased expression of DUSP12 mRNA (PMID 38156290)
- [Air Pollutants results in increased abundance of the compound] which results in decreased expression of DUSP14 mRNA (PMID 37586242)
- [Air Pollutants results in increased abundance of the compound analog] which results in increased expression of DUSP15 mRNA (PMID 38156290)
- [Air Pollutants results in increased abundance of the compound] which results in increased expression of DUSP15 mRNA (PMID 38156290)
- [Gasoline results in increased abundance of [the compound co-treated with Polycyclic Aromatic Hydrocarbons]] which results in increased expression of DUSP19 mRNA (PMID 29432896)
- [Air Pollutants results in increased abundance of the compound] which results in increased expression of DUSP2 mRNA (PMID 38156290)
- [Air Pollutants results in increased abundance of the compound analog] which results in decreased expression of DUSP23 mRNA (PMID 38156290)
- [Air Pollutants results in increased abundance of the compound] which results in decreased expression of DUSP23 mRNA (PMID 38156290)
- [Air Pollutants results in increased abundance of the compound] which results in decreased expression of DUSP28 mRNA (PMID 37586242)
- [Air Pollutants results in increased abundance of the compound] which results in increased expression of DUSP4 mRNA (PMID 37586242)
- [Air Pollutants results in increased abundance of the compound analog] which results in increased expression of DUSP5 mRNA (PMID 38156290)
- [Air Pollutants results in increased abundance of the compound] which results in increased expression of DUSP5 mRNA (PMID 38156290)
- [[Gasoline co-treated with 1-Butanol] results in increased abundance of [the compound co-treated with Polycyclic Aromatic Hydrocarbons]] which results in increased expression of DUSP5 mRNA (PMID 29432896)
- [Air Pollutants results in increased abundance of the compound analog] which results in increased expression of DUSP6 mRNA (PMID 38156290)
- [Air Pollutants results in increased abundance of the compound] which results in decreased expression of DUSP6 mRNA (PMID 37586242)
- [Air Pollutants results in increased abundance of the compound] which results in increased expression of DUSP6 mRNA (PMID 38156290)
- [Air Pollutants results in increased abundance of the compound analog] which results in increased expression of DUSP8 mRNA (PMID 38156290)
- [Air Pollutants results in increased abundance of the compound] which results in increased expression of DUSP8 mRNA (PMID 38156290)
- [Air Pollutants results in increased abundance of the compound analog] which results in decreased expression of DUSP9 mRNA (PMID 38156290)
- [Air Pollutants results in increased abundance of the compound] which results in decreased expression of DUSP9 mRNA (PMID 38156290)
- [Air Pollutants results in increased abundance of the compound] which results in decreased expression of DUT mRNA (PMID 37586242)
- [[Gasoline co-treated with 1-Butanol] results in increased abundance of [the compound co-treated with Polycyclic Aromatic Hydrocarbons]] which results in decreased expression of DUT mRNA (PMID 29432896)
- [Air Pollutants results in increased abundance of the compound] which results in increased expression of DVL3 mRNA (PMID 37586242)
- 2-methyl-2H-pyrazole-3-carboxylic acid (2-methyl-4-o-tolylazophenyl)amide inhibits the reaction [the compound results in decreased expression of DXO mRNA] (PMID 28655636)
- [Vehicle Emissions results in increased abundance of the compound] which results in increased expression of DYNC1H1 mRNA (PMID 36877189)
- [Air Pollutants results in increased abundance of the compound] which results in decreased expression of DYNC1I2 mRNA (PMID 37586242)
- [Air Pollutants results in increased abundance of the compound] which results in decreased expression of DYNC1LI1 mRNA (PMID 37586242)
- [Air Pollutants results in increased abundance of the compound] which results in decreased expression of DYNC2I2 mRNA (PMID 38156290)
- [[Gasoline co-treated with Ethanol] results in increased abundance of [the compound co-treated with Polycyclic Aromatic Hydrocarbons]] which results in increased expression of DYNC2I2 mRNA (PMID 29432896)
- [Air Pollutants results in increased abundance of the compound] which results in decreased expression of DYNLL1 mRNA (PMID 37586242)
- [Air Pollutants results in increased abundance of the compound] which results in decreased expression of DYNLT1 mRNA (PMID 37586242)
- [Air Pollutants results in increased abundance of the compound] which results in decreased expression of DYNLT2B mRNA (PMID 37586242)
- [Air Pollutants results in increased abundance of the compound] which results in decreased expression of DYNLT3 mRNA (PMID 37586242)
- [Air Pollutants results in increased abundance of the compound] which results in decreased expression of DYNLT4 mRNA (PMID 38200189)
- [Vehicle Emissions results in increased abundance of the compound] which results in increased expression of DYRK1A mRNA (PMID 36877189)
- [Air Pollutants results in increased abundance of the compound analog] which results in decreased expression of DYRK1B mRNA (PMID 38156290)
- [Air Pollutants results in increased abundance of the compound] which results in decreased expression of DYRK1B mRNA (PMID 38156290)
- [Air Pollutants results in increased abundance of the compound] which results in increased expression of DYRK1B mRNA (PMID 37586242)
- [Vehicle Emissions results in increased abundance of the compound] which results in increased expression of DYRK1B mRNA (PMID 36877189)
- [Air Pollutants results in increased abundance of the compound] which results in increased expression of DYRK3 mRNA (PMID 38156290)
- [Air Pollutants results in increased abundance of the compound analog] which results in increased expression of DYRK4 mRNA (PMID 38156290)
- [Air Pollutants results in increased abundance of the compound] which results in increased expression of DYRK4 mRNA (PMID 38156290)
- [Air Pollutants results in increased abundance of the compound] which affects the methylation of DYSF gene (PMID 35835166)
- [Vehicle Emissions results in increased abundance of the compound] which results in increased expression of DYSF mRNA (PMID 36877189)
- [Air Pollutants results in increased abundance of the compound] which results in decreased expression of DZIP1 mRNA (PMID 37586242)
- [[Gasoline co-treated with 1-Butanol] results in increased abundance of [the compound co-treated with Polycyclic Aromatic Hydrocarbons]] which results in decreased expression of E2F2 mRNA (PMID 29432896)
- [[Gasoline co-treated with Ethanol] results in increased abundance of [the compound co-treated with Polycyclic Aromatic Hydrocarbons]] which results in decreased expression of E2F2 mRNA (PMID 29432896)
- [Gasoline results in increased abundance of [the compound co-treated with Polycyclic Aromatic Hydrocarbons]] which results in decreased expression of E2F2 mRNA (PMID 29432896)
- [Air Pollutants results in increased abundance of the compound analog] which results in increased expression of E2F5 mRNA (PMID 38156290)
- [Air Pollutants results in increased abundance of the compound] which results in increased expression of E2F5 mRNA (PMID 38156290)
- [Air Pollutants results in increased abundance of the compound] which results in decreased expression of E2F6 mRNA (PMID 37586242)
- [Air Pollutants results in increased abundance of the compound] which results in decreased expression of E2F7 mRNA (PMID 37586242)
- [Air Pollutants results in increased abundance of the compound] which results in increased expression of E2F7 mRNA (PMID 38156290)
- [Air Pollutants results in increased abundance of the compound] which results in decreased expression of E2F8 mRNA (PMID 37586242)
- [Air Pollutants results in increased abundance of the compound] which results in decreased expression of EAF1 mRNA (PMID 37586242)
- [Air Pollutants results in increased abundance of the compound] which results in increased expression of EAF1 mRNA (PMID 38156290)
- [Air Pollutants results in increased abundance of the compound] which results in increased expression of EAF2 mRNA (PMID 38156290)
- [Air Pollutants results in increased abundance of the compound] which results in decreased expression of EAPP mRNA (PMID 37586242)
- [Vehicle Emissions results in increased abundance of the compound] which results in decreased expression of EAPP mRNA (PMID 36877189)
- [Air Pollutants results in increased abundance of the compound] which results in decreased expression of EBAG9 mRNA (PMID 37586242)
- [Air Pollutants results in increased abundance of the compound] which results in increased expression of EBF4 mRNA (PMID 37586242)
- [Air Pollutants results in increased abundance of the compound] which results in increased expression of EBI3 mRNA (PMID 37586242)
- [Air Pollutants results in increased abundance of the compound] which results in decreased expression of EBLN3P mRNA (PMID 37586242)
- [Air Pollutants results in increased abundance of the compound] which results in decreased expression of EBP mRNA (PMID 38156290)
- [[Gasoline co-treated with isobutyl alcohol] results in increased abundance of [the compound co-treated with Polycyclic Aromatic Hydrocarbons]] which results in decreased expression of EBP mRNA (PMID 29432896)
- [Gasoline results in increased abundance of [the compound co-treated with Polycyclic Aromatic Hydrocarbons]] which results in decreased expression of EBP mRNA (PMID 29432896)
- [Air Pollutants results in increased abundance of the compound] which results in decreased expression of EBPL mRNA (PMID 37586242, 38156290)
- [[Gasoline co-treated with Ethanol] results in increased abundance of [the compound co-treated with Polycyclic Aromatic Hydrocarbons]] which results in increased expression of ECH1 mRNA (PMID 29432896)
- [Vehicle Emissions results in increased abundance of the compound] which results in increased expression of ECHDC1 mRNA (PMID 36877189)
- [Air Pollutants results in increased abundance of the compound] which results in decreased expression of ECI1 mRNA (PMID 37586242)
- [Air Pollutants results in increased abundance of the compound] which results in decreased expression of ECI2 mRNA (PMID 37586242)
- [Air Pollutants results in increased abundance of the compound] which results in increased expression of EDA2R mRNA (PMID 38156290)
- [Air Pollutants results in increased abundance of the compound analog] which results in decreased expression of EDARADD mRNA (PMID 38156290)
- [Air Pollutants results in increased abundance of the compound] which results in decreased expression of EDEM3 mRNA (PMID 37586242)
- [Air Pollutants results in increased abundance of the compound analog] which results in decreased expression of EDIL3 mRNA (PMID 38156290)
- [Air Pollutants results in increased abundance of the compound] which results in decreased expression of EDIL3 mRNA (PMID 38156290)
- [Air Pollutants results in increased abundance of the compound analog] which results in decreased expression of EDIL3-DT mRNA (PMID 38156290)
- [Air Pollutants results in increased abundance of the compound] which results in decreased expression of EDIL3-DT mRNA (PMID 38156290)
- [Air Pollutants results in increased abundance of the compound analog] which results in decreased expression of EDN1 mRNA (PMID 38156290)
- [Air Pollutants results in increased abundance of the compound] which results in decreased expression of EDN1 mRNA (PMID 38156290)
- [Vehicle Emissions results in increased abundance of the compound] which results in decreased expression of EDN1 mRNA (PMID 38156290)
- [Air Pollutants results in increased abundance of the compound analog] which results in decreased expression of EDN2 mRNA (PMID 38156290)
- [Air Pollutants results in increased abundance of the compound] which results in decreased expression of EDN2 mRNA (PMID 38156290)
- [[Gasoline co-treated with 1-Butanol] results in increased abundance of [the compound co-treated with Polycyclic Aromatic Hydrocarbons]] which results in decreased expression of EEF1A1P11 mRNA (PMID 29432896)
- [Gasoline results in increased abundance of [the compound co-treated with Polycyclic Aromatic Hydrocarbons]] which results in decreased expression of EEF1A1P11 mRNA (PMID 29432896)
- [Gasoline results in increased abundance of [the compound co-treated with Polycyclic Aromatic Hydrocarbons]] which results in decreased expression of EEF1A1P22 mRNA (PMID 29432896)
- [Air Pollutants results in increased abundance of the compound] which results in increased expression of EEF1A2 mRNA (PMID 37586242)
- [Air Pollutants results in increased abundance of the compound] which results in decreased expression of EEF1AKMT1 mRNA (PMID 37586242)
- [[Gasoline co-treated with Ethanol] results in increased abundance of [the compound co-treated with Polycyclic Aromatic Hydrocarbons]] which results in decreased expression of EEF1AKMT3 mRNA (PMID 29432896)
- [Air Pollutants results in increased abundance of the compound] which results in increased expression of EEF1B2P3 mRNA (PMID 38156290)
- [[Gasoline co-treated with isobutyl alcohol] results in increased abundance of [the compound co-treated with Polycyclic Aromatic Hydrocarbons]] which results in increased expression of EEF1D mRNA (PMID 29432896)
- [Air Pollutants results in increased abundance of the compound] which results in increased expression of EFCAB13 mRNA (PMID 38156290)
- [Air Pollutants results in increased abundance of the compound analog] which results in decreased expression of EFEMP1 mRNA (PMID 38156290)
- [Air Pollutants results in increased abundance of the compound] which results in decreased expression of EFEMP1 mRNA (PMID 37586242, 38156290)
- [[Gasoline co-treated with 1-Butanol] results in increased abundance of [the compound co-treated with Polycyclic Aromatic Hydrocarbons]] which results in decreased expression of EFEMP1 mRNA (PMID 29432896)
- [[Gasoline co-treated with Ethanol] results in increased abundance of [the compound co-treated with Polycyclic Aromatic Hydrocarbons]] which results in decreased expression of EFEMP1 mRNA (PMID 29432896)
- [Gasoline results in increased abundance of [the compound co-treated with Polycyclic Aromatic Hydrocarbons]] which results in decreased expression of EFEMP1 mRNA (PMID 29432896)
- [Air Pollutants results in increased abundance of the compound analog] which results in decreased expression of EFHD1 mRNA (PMID 38156290)
- [Air Pollutants results in increased abundance of the compound] which results in decreased expression of EFHD1 mRNA (PMID 38156290)
- [[Gasoline co-treated with 1-Butanol] results in increased abundance of [the compound co-treated with Polycyclic Aromatic Hydrocarbons]] which results in increased expression of EFHD2 mRNA (PMID 29432896)
- [Gasoline results in increased abundance of [the compound co-treated with Polycyclic Aromatic Hydrocarbons]] which results in increased expression of EFHD2 mRNA (PMID 29432896)
- [Air Pollutants results in increased abundance of the compound] which results in decreased expression of EFL1 mRNA (PMID 37586242)
- [Air Pollutants results in increased abundance of the compound] which results in increased expression of EFL1 mRNA (PMID 38156290)
- [Air Pollutants results in increased abundance of the compound] which results in decreased expression of EFNA1 mRNA (PMID 38156290)
- [Air Pollutants results in increased abundance of the compound] which results in decreased expression of EFNA3 mRNA (PMID 38156290)
- [Air Pollutants results in increased abundance of the compound analog] which results in decreased expression of EFNA4 mRNA (PMID 38156290)
- [Air Pollutants results in increased abundance of the compound] which results in decreased expression of EFNA4 mRNA (PMID 38156290)
- [Air Pollutants results in increased abundance of the compound] which results in decreased expression of EFNA5 mRNA (PMID 38156290)

Compound: Particulate Matter (MeSH D052638)
